Relations of Homo sapiens SLC25A40 in Comparative Toxicogenomics Database, through Pathway Commons

SLC25A40 is affected by N(alpha)-methyl-L-tryptophan [PMID 31054353]; aflatoxin B1 [PMID 27153756]; all-trans-retinoic acid [PMID 33167477]; atrazine [PMID 22378314]; benzo[a]pyrene [PMID 27901495]; cobalt dichloride [PMID 19376846]; copper(II) sulfate [PMID 19549813]; disodium selenite [PMID 18175754]; doxorubicin [PMID 29803840]; glycidyl methacrylate [PMID 36641056]; hydrogen peroxide [PMID 20044591]; ivermectin [PMID 32959892]; methyl methanesulfonate [PMID 23649840]; paracetamol [PMID 25704631, 33387578]; quercitrin [PMID 25193878]; rifampicin [PMID 24552687]; silicon dioxide [PMID 25351596]; valproic acid [PMID 29154799]; zoledronic acid [PMID 20977926].